Genome-Wide Association Identifies Risk Pathways for SAPHO Syndrome
Genome-Wide Association Identifies Risk Pathways for SAPHO Syndrome. Ruikun Cai, et al. Front Cell Dev Biol. 2021;9:643644. PMC8012550, F4

The interaction of mutated genes in SAPHO associated pathways identified in this study. The mutated genes of different pathways are shown by different colors. Each color represents a unique pathway and line thickness indicates the strength of data support (red, osteoclast differentiation; purple, phagosome; green, Fc epsilon RI signaling pathway; yellow, Fc gamma R-mediated phagocytosis; pink, Bacterial invasion of epithelial cells; blue, Rap1 signaling pathway).

Text mining of the figure suggests these Homo sapiens genes: MARCO, LILRB5, CTSS, FCGR2B, CD209, CTNNA3, NCF2, PPP3CC, SKAP1, RASSF5, ITGAM, MS4A2, PLA2G4A, PPP3CA, MAPK12, CSF1, ITGA2, CYLD, IL5, SHC1, MAP2K6, DOCK1, RAC1, IFNGR1, IKBKB, SPHK2, CTSK, FN1, PRKCZ, ASAP3, PIK3CD, ASAP1, FGF19, FGF11, FGF21, PRKCA, PDPK1, GRIN1, FGF8, INS, AMPH, CRK, PIKFYVE, RILP, TUBB6, ATP6V1C1, ATP6V1C2, RAB5C
